Curated chemical-gene interactions, Comparative Toxicogenomics Database
Organism: Mus musculus

The compound results in increased expression of mRNA:
- mt-Co1, mt-Nd1, Ndufs1, Ppargc1a (PMID 29057453)

Interactions in context:
- the compound inhibits the reaction [Capsaicin results in increased expression of FOS protein] (PMID 12110114)
- the compound inhibits the reaction [Oxidopamine results in decreased expression of PPARGC1A protein] (PMID 29057453)
- the compound inhibits the reaction [Oxidopamine results in decreased expression of TFAM protein] (PMID 29057453)
- the compound inhibits the reaction [Oxidopamine results in decreased expression of TH protein] (PMID 29057453)

Effects on cell and tissue processes:
- the compound inhibits the reaction [Oxidopamine results in decreased mitochondrial genome maintenance], in Substantia Nigra (PMID 29057453)
- the compound inhibits the reaction [Oxidopamine results in increased negative regulation of locomotion involved in locomotory behavior] (PMID 29057453)
- the compound results in increased positive regulation of mitochondrion organization, in Corpus Striatum (PMID 29057453)
- the compound results in increased positive regulation of mitochondrion organization, in Substantia Nigra (PMID 29057453)
- the compound inhibits the reaction [Oxidopamine results in increased positive regulation of neuron death], in Substantia Nigra, Dopaminergic Neurons (PMID 29057453)

Compound: LY 344864 (MeSH C109453)
